Reaction: tRNA(Asx) (MNXM1091295) + L-aspartate (MNXM1364497) + ATP (MNXM3) = L-aspartyl-tRNA(Asx) (MNXM1091296) + diphosphate (MNXM11) + AMP (MNXM728294)
Not balanced or not checked.

The same reaction in each source database:
- Rhea: tRNA(Asx) + L-aspartate + ATP = L-aspartyl-tRNA(Asx) + AMP + diphosphate

Names: aspartate--tRNA(Asn) ligase
EC numbers: 6.1.1.23 (aspartate--tRNA(Asn) ligase)
Source identifiers: Rhea 18349
MetaNetX MNXR165943
